Pathway figure: Renaissance in medical biochemistry – Hepatology and Endocrinology kick it up a Notch!
Paper: A renaissance in medical biochemistry – Hepatology and Endocrinology kick it up a Notch!. Frank A. Anania. J Hepatol. 2012 Nov;57(5):10.1016/j.jhep.2012.06.007. PMC3808188, F1

Caption: (A) Identity of key players in the hepatocyte insulin signaling pathway. In the fasted state, the forkhead protein FoxO1 binds the promoters of key genes associated with gluconeogenesis, and glycolysis (phosphoenolpyruvate carboxykinase [PEPCK] and glucose-6-phosphatase [G6P], respectively. (B) In the fed state, when insulin secretion is increased and glucose is plentiful, the insulin signaling pathway is activated via phosphorylation of the elements identified in (A). In the absence of insulin resistance, phosphorylation of FoxO1 heralds an end to its ability to activate transcription of PEPCK, G6P, and other genes associated with glycogen breakdown and glucose synthesis. (C) The TLKO mice studies by Lu and colleagues strongly contends that another pathway serves to shut off glucose production even when Foxo1 is not phosphorylated (as is thought to be the case in the insulin resistance state). (D) Pajvani’s group contends, on the other hand, that the Notch1-Jagged pathway in the state of insulin resistance syndrome activates the downstream transcription factor Rbp-Jk, which either with FoxO1, or independently can activated G6P and thereby enhance hepatic glucose production. These data imply that Notch1 may be an important target in combating insulin resistance because it is easier to therapeutically target than FoxO1.
